Pathway figure: Autophagy and endolysosomal trafficking at the synapse
Paper: Dysfunctional Autophagy and Endolysosomal System in Neurodegenerative Diseases: Relevance and Therapeutic Options. Silvia Giovedì, et al. Front Cell Neurosci. 2020;14:602116. PMC7773602, F1
Automatic matches of the figure's words to Homo sapiens gene names (unchecked): RAB35, RAB26, APP
Automatic matches of the figure's words to Mus musculus gene names (unchecked): Rab35, Rab7, Rab26, App

Caption: Schematic overview of autophagy and endolysosomal trafficking at the synapse. Local regulation of protein turnover occurs via autophagy (either non-selective and selective, e.g., mitophagy and aggrephagy) and the endolysosomal system (Rab5/Rab35/Rab7-dependent pathway), which can be stimulated by neuronal activity and nutrient depletion. In particular, metabolic signals activated upon nutrient restriction lead to mTORC1 inhibition and robust autophagy activation in many tissues. However, conflicting results have been raised as to whether starvation or mTORC1 inhibition are able to efficiently induce autophagy in neurons. mTORC1-independent pathways also exist (e.g., trehalose-induced) but are poorly characterized. At the presynaptic terminal, synaptic vesicle (SV) components retrieved after neurotransmitter release (e.g., by clathrin-mediated endocytosis) can transit through the endosomal compartment to be recycled back as newly formed SVs or be directed via late endosomes to lysosomes for degradation. Alternatively, SVs can be degraded via autophagy with a Rab26-dependent mechanism. Several presynaptic endocytic factors (e.g., Endophilin A, Synaptojanin1, AP-2) are implicated in the regulation of synaptic autophagy. Autophagosomes fuse with late endosomes to generate amphisomes and are transported along microtubules back to the soma, where fusion with lysosomes allows the digestion and recycling of cargoes. Autophagosomes can also act as signaling organelles, e.g., modulating neurotrophin-mediated TrkB signaling. Postsynaptically, autophagy and the endolysosomal system regulate neurotransmitter receptor trafficking and degradation.
